Caption: A proposed model describing the metabolic remodeling in SL biosynthetic pathways during viral infection. The metabolic basis for the interactions between the bloom-forming alga E. huxleyi (blue) and its specific virus EhV (red) is mediated by the expression of several virus-encoded enzymes (red, italics) involved in the SL biosynthesis pathway acting orthogonal to the host encoded enzymes (blue, italics). The viral-encoded SPT induces a shift in substrate specificity which allows the efficient utilization of C15-CoA to produce C17 sphingoid bases (compared with C18 LCB produced by non-infected host cells). These virally induced odd carbon chain sphingoid bases are subsequently hydroxylated, possibly by a virus-encoded sphingoid base hydroxylase (LCB hydroxylase) and further metabolized to synthesize unique vGSLs. These vGSLs, combined with the host GSLs, are required for virus assembly and are enriched in the virion, suggesting a structural role for these molecules. vGSLs are also involved in inducing the host PCD, likely affecting a timed cell lysis to allow proper viral egress. KSR, 3-ketodihydrosphingosine reductase; DHCer, dihydroceramide; DCD, dihydroceramide desaturase; PhytoCer, phytoceramide.
Paper: Viral serine palmitoyltransferase induces metabolic switch in sphingolipid biosynthesis and is required for infection of a marine alga. Carmit Ziv, et al. Proc Natl Acad Sci U S A. 2016 Mar 29;113(13):E1907-E1916. PMC4822627, F6
Pathway figure: A proposed model describing the metabolic remodeling in SL biosynthetic pathways during viral infection
